epidermal growth factor receptor signaling pathway via spi-Egfr (D.mel)
Organism: Drosophila melanogaster
Type: Gene Ontology causal activity model

Activities in causal order:
1. receptor ligand activity, enabled by spi [PMID 7601354]
   input: Egfr [PMID 7601354]
   occurs in: extracellular region [PMID 7601354]
   part of: epidermal growth factor receptor signaling pathway [PMID 7601354]
   directly positively regulates (+) step 2 (Egfr epidermal growth factor receptor activity) [PMID 7601354]

2. epidermal growth factor receptor activity, enabled by Egfr [PMID 7601354]
   input: spi [PMID 7601354]
   occurs in: plasma membrane [PMID 10089881]
   part of: epidermal growth factor receptor signaling pathway [PMID 7601354]
   directly positively regulates (+) step 5 (drk signaling receptor complex adaptor activity) [PMID 12128212]; step 4 (Shc epidermal growth factor receptor binding) [PMID 7601354]; step 3 (csw transmembrane receptor protein tyrosine kinase adaptor activity) [PMID 23732470]

3. transmembrane receptor protein tyrosine kinase adaptor activity, enabled by csw [PMID 9582352]
   occurs in: cytoplasm [PMID 1638629]
   part of: epidermal growth factor receptor signaling pathway [PMID 8948575]
   directly positively regulates (+) step 6 (Sos guanyl-nucleotide exchange factor activity) [PMID 23732470]

4. epidermal growth factor receptor binding, enabled by Shc [PMID 7651398, PMID 8943228]
   input: Egfr [PMID 7651398, PMID 8943228]
   part of: epidermal growth factor receptor signaling pathway [PMID 10882065]
   directly positively regulates (+) step 6 (Sos guanyl-nucleotide exchange factor activity) [PMID 23732470]

5. signaling receptor complex adaptor activity, enabled by drk [PMID 7601354]
   part of: epidermal growth factor receptor signaling pathway [PMID 7601354]
   directly positively regulates (+) step 6 (Sos guanyl-nucleotide exchange factor activity) [PMID 23732470]

6. guanyl-nucleotide exchange factor activity, enabled by Sos [PMID 8391166]
   occurs in: extrinsic component of cytoplasmic side of plasma membrane [PMID 17114045]
   part of: epidermal growth factor receptor signaling pathway [PMID 8162856]
   directly positively regulates (+) step 7 (Ras85D G protein activity) [PMID 24530508]

7. G protein activity, enabled by Ras85D [PMID 16600912]
   occurs in: plasma membrane [PMID 7873789]
   part of: epidermal growth factor receptor signaling pathway [PMID 11141565]
   directly positively regulates (+) step 8 (Raf MAP kinase kinase kinase activity) [PMID 16600912]

8. MAP kinase kinase kinase activity, enabled by Raf [FB:FBrf0144882, PMID 11850406]
   occurs in: cytoplasm [GO_REF:0000024]
   part of: epidermal growth factor receptor signaling pathway [PMID 8162856]
   directly positively regulates (+) step 9 (Dsor1 MAP kinase kinase activity) [PMID 16600912]

9. MAP kinase kinase activity, enabled by Dsor1 [PMID 8798773]
   input: rl [PMID 8798773]
   part of: epidermal growth factor receptor signaling pathway [PMID 7958887]
   directly positively regulates (+) step 10 (rl MAP kinase activity) [PMID 11357138]

10. MAP kinase activity, enabled by rl [PMID 8798773]
   input: aop [PMID 8798773]; pnt [PMID 8798773]; cic [PMID 27601662]; gro [PMID 18216172]
   occurs in: cytosol [PMID 1378625]
   part of: epidermal growth factor receptor signaling pathway [PMID 8798773]
   directly negatively regulates (-) step 14 (cic DNA-binding transcription repressor activity, RNA polymerase II-specific) [PMID 27601662]; step 13 (gro transcription corepressor activity) [PMID 18216172]; step 11 (aop DNA-binding transcription repressor activity, RNA polymerase II-specific) [PMID 8033205]
   directly positively regulates (+) step 12 (pnt DNA-binding transcription activator activity, RNA polymerase II-specific) [PMID 11357138]

11. DNA-binding transcription repressor activity, RNA polymerase II-specific, enabled by aop [PMID 8033205]
   occurs in: nucleus [PMID 7781063]
   part of: epidermal growth factor receptor signaling pathway [FB:FBrf0180485, PMID 15511639]; negative regulation of transcription by RNA polymerase II [PMID 11357138]

12. DNA-binding transcription activator activity, RNA polymerase II-specific, enabled by pnt [PMID 12874129]
   occurs in: nucleus [PMID 8047146]
   part of: epidermal growth factor receptor signaling pathway [PMID 23757412]; positive regulation of transcription by RNA polymerase II [PMID 12874129]

13. transcription corepressor activity, enabled by gro [PMID 19460168]
   occurs in: nucleus [GO_REF:0000033]
   part of: epidermal growth factor receptor signaling pathway [PMID 21683597]; negative regulation of transcription by RNA polymerase II [PMID 26417727]

14. DNA-binding transcription repressor activity, RNA polymerase II-specific, enabled by cic [PMID 27601662]
   occurs in: nucleus [PMID 10652276]
   part of: epidermal growth factor receptor signaling pathway [PMID 22445297]; negative regulation of transcription by RNA polymerase II [PMID 27601662]

Gene products: Dsor1, Egfr, Raf, Ras85D, Shc, Sos, aop, cic, csw, drk, gro, pnt, rl, spi